# phosphoribulokinase
KEGG ortholog K28462
Symbol: prkA_B
EC: 2.7.1.19

## Reactions catalysed
ATP + D-Ribulose 5-phosphate <=> ADP + D-Ribulose 1,5-bisphosphate (R01523)

## Pathways
Carbon fixation in photosynthetic organisms (map00710)
Metabolic pathways (map01100)
Microbial metabolism in diverse environments (map01120)
Carbon metabolism (map01200)

## Modules
Reductive pentose phosphate cycle (Calvin cycle) (M00165)

## Genes in model organisms
Escherichia coli K-12 MG1655: prkB
